BPIFB1 (Homo sapiens): relations recorded in Comparative Toxicogenomics Database
Gene-to-gene relations here were derived automatically, often by joining two papers through a shared chemical. They need not mean that one gene acts on the other.

BPIFB1 has its expression controlled by ESR2 [PMID 20404318].
BPIFB1 is affected by (R,R,R)-alpha-tocopherol [PMID 36372912]; 17beta-estradiol [PMID 20404318]; Aflatoxin B2 alpha [PMID 30157460]; Arsenic [PMID 36861143]; Resveratrol [PMID 23557933]; aflatoxin B1 [PMID 27153756]; benzo[a]pyrene [PMID 21871943, 27901495]; bisphenol A [PMID 31601247]; glycerol [PMID 36372912]; propane-1,2-diol [PMID 36372912]; silicon dioxide [PMID 25895662]; sodium arsenite [PMID 34032870, 37682722].